A KEGG ortholog group

## Pathways
* Plant-pathogen interaction (map04626)

Name of this ortholog: disease resistance protein
KEGG ortholog K13458
Symbol: RAR1

## Genes in model organisms
* Arabidopsis thaliana (thale cress): PBS2
* Oryza sativa japonica (Japanese rice): OsRAR1

## References
* Shirasu K et al. A novel class of eukaryotic zinc-binding proteins is required for disease resistance signaling in barley and development in C. elegans. Cell 99:355-66 (1999) doi:10.1016/S0092-8674(00)81522-6
